Pathway figure: PPAR improves MASLD through white adipose tissue browning
Paper: White adipose tissue browning and peroxisome proliferator activated receptors in MASLD. Zexuan Li, et al. Front Endocrinol (Lausanne). 2025;16(NA). PMC12505233, F2
Automatic matches of the figure's words to Homo sapiens gene names (unchecked): FGF21, AR, UCP1, FAS

Caption: PPAR improves MASLD through white adipose tissue browning. In WAT, PPAR agonists such as TZDs and fibrates activate PPARα or PPARγ. These activated PPARs form complexes with PRDM16 and PGC-1α to enhance lipid metabolism and upregulate UCP1 expression. Notably, the free fatty acids generated during lipid metabolism can further activate PPARs through a positive feedback loop.In the liver, PPARα promotes the upregulation of FGF21, which activates β3-adrenergic receptors to amplify the AC-cAMP-PKA signaling pathway. This cascade ultimately enhances PGC-1α expression and lipid metabolism while increasing UCP1 levels. Both PPARα activation and exercise elevate irisin levels, which contributes to UCP1 upregulation in WAT. Additionally, cold exposure and exercise stimulate sympathetic nervous system activity to promote WAT browning.These coordinated mechanisms lead to the emergence of beige/brite adipocyte clusters in WAT, resulting in increased thermogenesis and fat oxidation. Consequently, this metabolic remodeling improves insulin sensitivity, reduces hepatic steatosis, and attenuates inflammation and fibrosis, collectively contributing to the amelioration of MASLD. PPAR, peroxisome proliferator activated receptor; MASLD, metabolic dysfunction associated liver disease; WAT, white adipose tissue; PPAR, peroxisome proliferator activated receptor; MASLD, metabolic dysfunction associated liver disease. Figure created using Figdraw (https://www.figdraw.com/)
